Organism: Bacillus subtilis 168
Source: SubtiWiki

Genes in order:
1. yuzN (BSU_32669): unknown
2. glxB (BSU_32660): glyoxalase II

Operon: yuzN to glxB operon
